Reaction: S-adenosyl-L-methionine:3'-hydroxyisoflavone 3'-O-methyltransferase
KEGG reaction R13427

## Equation
S-Adenosyl-L-methionine + 3'-Hydroxyisoflavone <=> S-Adenosyl-L-homocysteine + 3'-Methoxyisoflavone

## Compounds
* S-Adenosyl-L-methionine (C00019, C15H22N6O5S)
* S-Adenosyl-L-homocysteine (C00021, C14H20N6O5S)
* 3'-Hydroxyisoflavone (C22986, C15H10O3)
* 3'-Methoxyisoflavone (C22987, C16H12O3)

## Enzymes
* isoflavone 3'-O-methyltransferase (EC 2.1.1.398)

## Comment
* general reaction
